Prss3b (MGI:MGI:1914623)
GO-CAM causal activity model. Organism: Mus musculus.
Gene products: Ctrc, Prss3b

Steps, upstream to downstream:
1. activity of Prss3b [mutant phenotype: PMID 21875495]
   is causally upstream of or within step 2 (zymogen activation) [mutant phenotype: PMID 21875495]

2. zymogen activation
   input: Ctrc [PMID 21875495]